# protein tyrosine phosphatase domain-containing protein 1
KEGG ortholog K18078
Symbol: PTPDC1
EC: 3.1.3.-

[Functional classification]
KEGG Orthology (KO) > Brite Hierarchies > Protein families: metabolism > Protein phosphatases and associated proteins
Protein phosphatases and associated proteins > Protein tyrosine phosphatases (PTPs) > Class I PTPs (Dual specificity phosphatases) > CDC14

[Genes in model organisms]
Homo sapiens (human): PTPDC1
Mus musculus (house mouse): Ptpdc1
Caenorhabditis elegans (nematode): ptp-8
Rattus norvegicus (rat): Ptpdc1
Danio rerio (zebrafish): zgc:77752, ptpdc1a, ptpdc1b

[References]
Lai CK et al. Functional characterization of putative cilia genes by high-content analysis. Mol Biol Cell 22:1104-19 (2011) doi:10.1091/mbc.E10-07-0596
